Organism: Cutibacterium acnes KPA171202
EC: 7.4.2.11
Specific function: Part of the ABC transporter complex MetNIQ involved in methionine import. Responsible for energy coupling to the transport system.
Domains: ABC_tran (PF00005), NIL (PF09383)

## Pathways
ABC transporters (map02010)

## Gene Ontology
Cellular component: plasma membrane
Molecular function: ATP binding; ABC-type D-methionine transporter activity

## References
PMID 15286373

Protein: Methionine import ATP-binding protein MetN (gene METN, UniProt Q6A6X6, HMDBP13337)